TCA cycle V (2-oxoglutarate:ferredoxin oxidoreductase)

12 reactions in ModelSEED biochemistry, ordered through shared intermediates.

1. (S)-malate:NAD+ oxidoreductase (rxn00248): NAD + L-Malate <=> NADH + Oxaloacetate + H+. EC 1.1.1.299, 1.1.1.37; dG'0 5.6 +/- 1.1 kcal/mol (openTECR)
2. acetyl-CoA:oxaloacetate C-acetyltransferase (thioester-hydrolysing) (rxn00256): CoA + H+ + Citrate <=> H2O + Acetyl-CoA + Oxaloacetate. EC 2.3.3.1, 2.3.3.16, 2.3.3.3, 4.1.3.7; dG'0 8.6 +/- 0.5 kcal/mol (openTECR)
3. acetyl-CoA:glyoxylate C-acetyltransferase (thioester-hydrolysing, carboxymethyl-forming) (rxn00330): CoA + H+ + L-Malate <=> H2O + Acetyl-CoA + Glyoxalate. EC 2.3.3.9, 4.1.3.2; dG'0 8.1 +/- 0.5 kcal/mol (eQuilibrator)
4. isocitrate glyoxylate-lyase (succinate-forming) (rxn15045): D-threo-Isocitric acid <=> Succinate + Glyoxalate. EC 4.1.3.1; dG'0 2.9 +/- 1.0 kcal/mol (openTECR)
5. Succinate:CoA ligase (ADP-forming) (rxn00285): ATP + CoA + Succinate <=> ADP + Phosphate + Succinyl-CoA. EC 6.2.1.5; dG'0 0.8 +/- 0.0 kcal/mol (openTECR)
6. (S)-malate hydro-lyase (fumarate-forming) (rxn00799): L-Malate <=> H2O + Fumarate. EC 4.2.1.2; dG'0 0.9 +/- 0.1 kcal/mol (openTECR)
7. citrate hydro-lyase (cis-aconitate-forming) (rxn00974): Citrate <=> H2O + cis-Aconitate. EC 4.2.1.3, 4.2.1.4; dG'0 1.8 +/- 0.1 kcal/mol (openTECR)
8. isocitrate hydro-lyase (cis-aconitate-forming) (rxn15280): D-threo-Isocitric acid <=> H2O + cis-Aconitate. EC 4.2.1.3; dG'0 0.4 +/- 0.1 kcal/mol (openTECR)
9. Isocitrate:NADP+ oxidoreductase (decarboxylating) (rxn15022): NADP + D-threo-Isocitric acid <=> NADPH + CO2 + 2-Oxoglutarate. EC 1.1.1.42
10. 2-oxoglutarate ferredoxin oxidoreductase (rxn17399): CoA + 2-Oxoglutarate + 2 Oxidized-ferredoxins <=> CO2 + H+ + Succinyl-CoA + 2 Reduced-ferredoxins. EC 1.2.7.3
11. unnamed reaction (rxn41717): Succinate + ETR-Quinones <=> Fumarate + ETR-Quinols
12. RXN-12912.c (rxn23242): 2-Oxoglutarate + H+ + Aminated-Amine-Donors <=> L-Glutamate + Deaminated-Amine-Donors. EC 2.6.1.-

Classes: Generation of Precursor Metabolite and Energy

Contained in: TCA cycle

Contains: glyoxylate cycle